One subsystem of iCN718, a genome-scale metabolic model of Acinetobacter baumannii AYE: 1 reaction and 1 gene.

reaction | equation | compartment | EC | gene rule | PMID
UDPglucose 6-dehydrogenase | H2O + 2 Nicotinamide adenine dinucleotide + UDPglucose <=> 3 H+ + 2 Nicotinamide adenine dinucleotide - reduced + UDP-D-glucuronate | cytosol | 1.1.1.22 | ABAYE_RS18865 | -

Subsystem: Pentose and glucuronate interconversions